PEX10
Organism: Homo sapiens
Identifier: O60683
Protein name: Peroxisome biogenesis factor 10

Regulation collected from pathway and interaction resources:
1. BIRC6+RPS27A complex activates PEX10 [SIGNOR; PMID 34199813]
2. BIRC6+UBA52 complex activates PEX10 [SIGNOR; PMID 34199813]
3. BIRC6+UBB complex activates PEX10 [SIGNOR; PMID 34199813]
4. BIRC6+UBC complex activates PEX10 [SIGNOR; PMID 34199813]
5. RPS27A+UBE2A complex activates PEX10 [SIGNOR; PMID 34199813]
6. RPS27A+UBE2B complex activates PEX10 [SIGNOR; PMID 34199813]
7. RPS27A+UBE2C complex activates PEX10 [SIGNOR; PMID 34199813]
8. RPS27A+UBE2D1 complex activates PEX10 [SIGNOR; PMID 34199813]
9. RPS27A+UBE2D2 complex activates PEX10 [SIGNOR; PMID 34199813]
10. RPS27A+UBE2D3 complex activates PEX10 [SIGNOR; PMID 34199813]
11. RPS27A+UBE2D4 complex activates PEX10 [SIGNOR; PMID 34199813]
12. RPS27A+UBE2E1 complex activates PEX10 [SIGNOR; PMID 34199813]
13. RPS27A+UBE2E2 complex activates PEX10 [SIGNOR; PMID 34199813]
14. RPS27A+UBE2E3 complex activates PEX10 [SIGNOR; PMID 34199813]
15. RPS27A+UBE2G1 complex activates PEX10 [SIGNOR; PMID 34199813]
16. RPS27A+UBE2G2 complex activates PEX10 [SIGNOR; PMID 34199813]
17. RPS27A+UBE2H complex activates PEX10 [SIGNOR; PMID 34199813]
18. RPS27A+UBE2I complex activates PEX10 [SIGNOR; PMID 34199813]
19. RPS27A+UBE2J1 complex activates PEX10 [SIGNOR; PMID 34199813]
20. RPS27A+UBE2J2 complex activates PEX10 [SIGNOR; PMID 34199813]
21. RPS27A+UBE2K complex activates PEX10 [SIGNOR; PMID 34199813]
22. RPS27A+UBE2L3 complex activates PEX10 [SIGNOR; PMID 34199813]
23. RPS27A+UBE2L5 complex activates PEX10 [SIGNOR; PMID 34199813]
24. RPS27A+UBE2L6 complex activates PEX10 [SIGNOR; PMID 34199813]
25. RPS27A+UBE2M complex activates PEX10 [SIGNOR; PMID 34199813]
26. RPS27A+UBE2N complex activates PEX10 [SIGNOR; PMID 34199813]
27. RPS27A+UBE2NL complex activates PEX10 [SIGNOR; PMID 34199813]
28. RPS27A+UBE2Q1 complex activates PEX10 [SIGNOR; PMID 34199813]
29. RPS27A+UBE2Q2 complex activates PEX10 [SIGNOR; PMID 34199813]
30. RPS27A+UBE2R2 complex activates PEX10 [SIGNOR; PMID 34199813]
31. RPS27A+UBE2S complex activates PEX10 [SIGNOR; PMID 34199813]
32. RPS27A+UBE2T complex activates PEX10 [SIGNOR; PMID 34199813]
33. RPS27A+UBE2U complex activates PEX10 [SIGNOR; PMID 34199813]
34. RPS27A+UBE2V1 complex activates PEX10 [SIGNOR; PMID 34199813]
35. RPS27A+UBE2V2 complex activates PEX10 [SIGNOR; PMID 34199813]
36. RPS27A+UBE2W complex activates PEX10 [SIGNOR; PMID 34199813]
37. RPS27A+UBE2Z complex activates PEX10 [SIGNOR; PMID 34199813]
38. UBA52+UBE2A complex activates PEX10 [SIGNOR; PMID 34199813]
39. UBA52+UBE2B complex activates PEX10 [SIGNOR; PMID 34199813]
40. UBA52+UBE2C complex activates PEX10 [SIGNOR; PMID 34199813]
41. UBA52+UBE2D1 complex activates PEX10 [SIGNOR; PMID 34199813]
42. UBA52+UBE2D2 complex activates PEX10 [SIGNOR; PMID 34199813]
43. UBA52+UBE2D3 complex activates PEX10 [SIGNOR; PMID 34199813]
44. UBA52+UBE2D4 complex activates PEX10 [SIGNOR; PMID 34199813]
45. UBA52+UBE2E1 complex activates PEX10 [SIGNOR; PMID 34199813]
46. UBA52+UBE2E2 complex activates PEX10 [SIGNOR; PMID 34199813]
47. UBA52+UBE2E3 complex activates PEX10 [SIGNOR; PMID 34199813]
48. UBA52+UBE2G1 complex activates PEX10 [SIGNOR; PMID 34199813]
49. UBA52+UBE2G2 complex activates PEX10 [SIGNOR; PMID 34199813]
50. UBA52+UBE2H complex activates PEX10 [SIGNOR; PMID 34199813]
51. UBA52+UBE2I complex activates PEX10 [SIGNOR; PMID 34199813]
52. UBA52+UBE2J1 complex activates PEX10 [SIGNOR; PMID 34199813]
53. UBA52+UBE2J2 complex activates PEX10 [SIGNOR; PMID 34199813]
54. UBA52+UBE2K complex activates PEX10 [SIGNOR; PMID 34199813]
55. UBA52+UBE2L3 complex activates PEX10 [SIGNOR; PMID 34199813]
56. UBA52+UBE2L5 complex activates PEX10 [SIGNOR; PMID 34199813]
57. UBA52+UBE2L6 complex activates PEX10 [SIGNOR; PMID 34199813]
58. UBA52+UBE2M complex activates PEX10 [SIGNOR; PMID 34199813]
59. UBA52+UBE2N complex activates PEX10 [SIGNOR; PMID 34199813]
60. UBA52+UBE2NL complex activates PEX10 [SIGNOR; PMID 34199813]
61. UBA52+UBE2Q1 complex activates PEX10 [SIGNOR; PMID 34199813]
62. UBA52+UBE2Q2 complex activates PEX10 [SIGNOR; PMID 34199813]
63. UBA52+UBE2R2 complex activates PEX10 [SIGNOR; PMID 34199813]
64. UBA52+UBE2S complex activates PEX10 [SIGNOR; PMID 34199813]
65. UBA52+UBE2T complex activates PEX10 [SIGNOR; PMID 34199813]
66. UBA52+UBE2U complex activates PEX10 [SIGNOR; PMID 34199813]
67. UBA52+UBE2V1 complex activates PEX10 [SIGNOR; PMID 34199813]
68. UBA52+UBE2V2 complex activates PEX10 [SIGNOR; PMID 34199813]
69. UBA52+UBE2W complex activates PEX10 [SIGNOR; PMID 34199813]
70. UBA52+UBE2Z complex activates PEX10 [SIGNOR; PMID 34199813]
71. UBB+UBE2A complex activates PEX10 [SIGNOR; PMID 34199813]
72. UBB+UBE2B complex activates PEX10 [SIGNOR; PMID 34199813]
73. UBB+UBE2C complex activates PEX10 [SIGNOR; PMID 34199813]
74. UBB+UBE2D1 complex activates PEX10 [SIGNOR; PMID 34199813]
75. UBB+UBE2D2 complex activates PEX10 [SIGNOR; PMID 34199813]
76. UBB+UBE2D3 complex activates PEX10 [SIGNOR; PMID 34199813]
77. UBB+UBE2D4 complex activates PEX10 [SIGNOR; PMID 34199813]
78. UBB+UBE2E1 complex activates PEX10 [SIGNOR; PMID 34199813]
79. UBB+UBE2E2 complex activates PEX10 [SIGNOR; PMID 34199813]
80. UBB+UBE2E3 complex activates PEX10 [SIGNOR; PMID 34199813]
81. UBB+UBE2G1 complex activates PEX10 [SIGNOR; PMID 34199813]
82. UBB+UBE2G2 complex activates PEX10 [SIGNOR; PMID 34199813]
83. UBB+UBE2H complex activates PEX10 [SIGNOR; PMID 34199813]
84. UBB+UBE2I complex activates PEX10 [SIGNOR; PMID 34199813]
85. UBB+UBE2J1 complex activates PEX10 [SIGNOR; PMID 34199813]
86. UBB+UBE2J2 complex activates PEX10 [SIGNOR; PMID 34199813]
87. UBB+UBE2K complex activates PEX10 [SIGNOR; PMID 34199813]
88. UBB+UBE2L3 complex activates PEX10 [SIGNOR; PMID 34199813]
89. UBB+UBE2L5 complex activates PEX10 [SIGNOR; PMID 34199813]
90. UBB+UBE2L6 complex activates PEX10 [SIGNOR; PMID 34199813]
91. UBB+UBE2M complex activates PEX10 [SIGNOR; PMID 34199813]
92. UBB+UBE2N complex activates PEX10 [SIGNOR; PMID 34199813]
93. UBB+UBE2NL complex activates PEX10 [SIGNOR; PMID 34199813]
94. UBB+UBE2Q1 complex activates PEX10 [SIGNOR; PMID 34199813]
95. UBB+UBE2Q2 complex activates PEX10 [SIGNOR; PMID 34199813]
96. UBB+UBE2R2 complex activates PEX10 [SIGNOR; PMID 34199813]
97. UBB+UBE2S complex activates PEX10 [SIGNOR; PMID 34199813]
98. UBB+UBE2T complex activates PEX10 [SIGNOR; PMID 34199813]
99. UBB+UBE2U complex activates PEX10 [SIGNOR; PMID 34199813]
100. UBB+UBE2V1 complex activates PEX10 [SIGNOR; PMID 34199813]
101. UBB+UBE2V2 complex activates PEX10 [SIGNOR; PMID 34199813]
102. UBB+UBE2W complex activates PEX10 [SIGNOR; PMID 34199813]
103. UBB+UBE2Z complex activates PEX10 [SIGNOR; PMID 34199813]
104. UBC+UBE2A complex activates PEX10 [SIGNOR; PMID 34199813]
105. UBC+UBE2B complex activates PEX10 [SIGNOR; PMID 34199813]
106. UBC+UBE2C complex activates PEX10 [SIGNOR; PMID 34199813]
107. UBC+UBE2D1 complex activates PEX10 [SIGNOR; PMID 34199813]
108. UBC+UBE2D2 complex activates PEX10 [SIGNOR; PMID 34199813]
109. UBC+UBE2D3 complex activates PEX10 [SIGNOR; PMID 34199813]
110. UBC+UBE2D4 complex activates PEX10 [SIGNOR; PMID 34199813]
111. UBC+UBE2E1 complex activates PEX10 [SIGNOR; PMID 34199813]
112. UBC+UBE2E2 complex activates PEX10 [SIGNOR; PMID 34199813]
113. UBC+UBE2E3 complex activates PEX10 [SIGNOR; PMID 34199813]
114. UBC+UBE2G1 complex activates PEX10 [SIGNOR; PMID 34199813]
115. UBC+UBE2G2 complex activates PEX10 [SIGNOR; PMID 34199813]
116. UBC+UBE2H complex activates PEX10 [SIGNOR; PMID 34199813]
117. UBC+UBE2I complex activates PEX10 [SIGNOR; PMID 34199813]
118. UBC+UBE2J1 complex activates PEX10 [SIGNOR; PMID 34199813]
119. UBC+UBE2J2 complex activates PEX10 [SIGNOR; PMID 34199813]
120. UBC+UBE2K complex activates PEX10 [SIGNOR; PMID 34199813]
121. UBC+UBE2L3 complex activates PEX10 [SIGNOR; PMID 34199813]
122. UBC+UBE2L5 complex activates PEX10 [SIGNOR; PMID 34199813]
123. UBC+UBE2L6 complex activates PEX10 [SIGNOR; PMID 34199813]
124. UBC+UBE2M complex activates PEX10 [SIGNOR; PMID 34199813]
125. UBC+UBE2N complex activates PEX10 [SIGNOR; PMID 34199813]
126. UBC+UBE2NL complex activates PEX10 [SIGNOR; PMID 34199813]
127. UBC+UBE2Q1 complex activates PEX10 [SIGNOR; PMID 34199813]
128. UBC+UBE2Q2 complex activates PEX10 [SIGNOR; PMID 34199813]
129. UBC+UBE2R2 complex activates PEX10 [SIGNOR; PMID 34199813]
130. UBC+UBE2S complex activates PEX10 [SIGNOR; PMID 34199813]
131. UBC+UBE2T complex activates PEX10 [SIGNOR; PMID 34199813]
132. UBC+UBE2U complex activates PEX10 [SIGNOR; PMID 34199813]
133. UBC+UBE2V1 complex activates PEX10 [SIGNOR; PMID 34199813]
134. UBC+UBE2V2 complex activates PEX10 [SIGNOR; PMID 34199813]
135. UBC+UBE2W complex activates PEX10 [SIGNOR; PMID 34199813]
136. UBC+UBE2Z complex activates PEX10 [SIGNOR; PMID 34199813]
137. ESR2 (Estrogen receptor beta) regulates transcription of PEX10 [PAZAR; PMID 21235772]
138. Binding partners, no direction known: PEX10 [HINT, Lit-BM-17; PMID 10837480, 22493164]; PEX19 [HINT, HPRD, Lit-BM-17, SPIKE; PMID 10704444, 11390669, 12096124, 16189514]; PEX2 [HPRD, SPIKE; PMID 10837480, 16189514]; PEX5 [HPRD, SPIKE; PMID 10837480, 16189514]

Intercellular roles and location: intracellular, transmembrane, transmembrane predicted